Enzyme: MAPK
Species: Mus musculus
Database: iPTMnet
Note: the organism is that of the substrates

Substrates (phosphorylation sites) (15):
- Cebpb (CCAAT/enhancer binding protein beta): T188 (UniProt); PMID 15985551
- Krt8 (keratin 8): S80 (UniProt); PMID 20724476
- Papola (poly (A) polymerase alpha): S537 (UniProt); PMID 18084034
- Cry2 (cryptochrome circadian regulator 2): S265 (UniProt); S557 (UniProt); PMID 11875063
- Tal1 (T cell acute lymphocytic leukemia 1): S122 (UniProt); PMID 11904294
- Bcl2l11 (BCL2 like 11): S65 (UniProt); PMID 21478148
- Cry1 (cryptochrome circadian regulator 1): S247 (UniProt); PMID 15298678
- Nr2c2 (nuclear receptor subfamily 2, group C, member 2): S19 (UniProt); S55 (UniProt); S68 (UniProt); PMID 16887930
- Ets1 (Ets proto-oncogene 1, transcription factor): T38 (UniProt); PMID 9770451
- Eps8 (EGFR pathway substrate 8): S624 (UniProt); T628 (UniProt); PMID 19564905
- Marcks (myristoylated alanine rich protein kinase C substrate): S113 (UniProt); PMID 8849678
- Esr2 (estrogen receptor 2 (beta)): S105 (UniProt); S87 (UniProt); PMID 10230404
- Mapk8ip3 (mitogen-activated protein kinase 8 interacting protein 3): T266 (UniProt); T276 (UniProt); T287 (UniProt); PMID 10629060
- Pparg (peroxisome proliferator activated receptor gamma): S112 (UniProt); PMID 21035761
- Pla2g4a (phospholipase A2, group IVA (cytosolic, calcium-dependent)): S505 (UniProt); PMID 10978317
